Neutrophils: New Critical Regulators of Glioma
Neutrophils: New Critical Regulators of Glioma. Guanyu Wang, et al. Front Immunol. 2022;13:927233. PMC9289230, F1

The role of circulating neutrophils and neutrophils at the tumour site. Left: ① Glioma stem cells (GSCs) express S100A4 to promote the mesenchymal transition of glioma cells (). ② The release of reactive oxygen species (ROS) by neutrophils in the early stage of glioma development may be related to the antitumour neutrophil effect (). ③ Neutrophils secrete elastase, which destroys brain tissue and aids glioma invasion (). Middle: ① Astrocytoma and GBM cells express IL-1 and TNF and high levels of IL-8 under alpha stimulation, which recruit neutrophils (). ② Neutrophils form high-mobility group box 1 (HMGB1) and bind to receptor for advanced glycation end products (RAGE) expressed in glioma tissues, activates the NF-κB signaling pathway to secrete IL-8, and promote neutrophil infiltration (). ③ Expression of FasL on glioma cells activates Fas signaling in the TME to express IL-8, leading to neutrophil aggregation (). ④ LINC01116 promotes the expression of IL-1β by recruiting the transcription regulator DDX5 to the IL-1β promoter, which promotes the recruitment of neutrophils (). ⑤ The ectopic expression of CD133 induces an increase in IL-1β expression, which causes neutrophils to aggregate in the TME (). Right: Neutrophil degranulation and elevated levels of serum arginase I induce immunosuppression in GBM patients (). Neutrophil expression of CD11b is an early predictor of tumour progression ().

Text mining of the figure suggests these Homo sapiens genes: HMGB1, LINC01116, DDX5, FAS
Text mining of the figure suggests these Mus musculus genes: Hmgb1, Ddx5, Fasl, Fas
